XMP biosynthesis via salvage pathway in Chloroflexus aurantiacus (strain ATCC 29366 / DSM 635 / J-10-fl)

Class: Purine metabolism

Sub-pathway: XMP from xanthine
Step 1 of 1: Xanthine phosphoribosyltransferase, gene xpt (Caur_1419), UniProt A9WA88, EC 2.4.2.22
  XMP + diphosphate = xanthine + 5-phospho-alpha-D-ribose 1-diphosphate [RHEA:10800]
  Location: Cytoplasm
  Evidence for the pathway: by sequence model
